MNXR163486: acyl-CoA:2,6-di-O-alpha-D-mannosyl-1-phosphatidyl-1D-myo-inositol acyltransferase

Reaction: CoA + 2-O-(6-O-Acyl-alpha-D-mannosyl)-6-O-alpha-D-mannosyl-1-phosphatidyl-1D-myo-inositol = Acyl-CoA + 2,6-Di-O-alpha-D-mannosyl-1-phosphatidyl-1D-myo-inositol
Not balanced or not checked.
Compounds:
- CoA (MNXM727276; chebi:57287), C21H32N7O16P3S, charge -4, SMILES CC(C)(COP(=O)([O-])OP(=O)([O-])OC[C@H]1O[C@@H](N2C=NC3=C2N=CN=C3N)[C@H](O)[C@@H]1OP(=O)([O-])[O-])[C@@H](O)C(=O)NCCC(=O)NCCS
- 2-O-(6-O-Acyl-alpha-D-mannosyl)-6-O-alpha-D-mannosyl-1-phosphatidyl-1D-myo-inositol (MNXM743681; keggC:C21608), C24H36O24P*3, charge 0, SMILES [*]C(=O)OCC(COP(=O)(O)O[C@@H]1[C@H](O[C@H]2O[C@H](COC([*])=O)[C@@H](O)[C@H](O)[C@@H]2O)[C@H](O)[C@@H](O)[C@H](O)[C@H]1O[C@H]1O[C@H](CO)[C@@H](O)[C@H](O)[C@@H]1O)OC([*])=O
- Acyl-CoA (MNXM729259; keggC:C00040), C22H35N7O17P3S*, charge 0, SMILES [*]C(=O)SCCNC(=O)CCNC(=O)[C@H](O)C(C)(C)COP(=O)(O)OP(=O)(O)OC[C@H]1O[C@@H](N2C=NC3=C2N=CN=C3N)[C@H](O)[C@@H]1OP(=O)(O)O
- 2,6-Di-O-alpha-D-mannosyl-1-phosphatidyl-1D-myo-inositol (MNXM743680; keggC:C21607), C23H37O23P*2, charge 0, SMILES [*]C(=O)OCC(COP(=O)(O)O[C@@H]1[C@H](O[C@H]2O[C@H](CO)[C@@H](O)[C@H](O)[C@@H]2O)[C@H](O)[C@@H](O)[C@H](O)[C@H]1O[C@H]1O[C@H](CO)[C@@H](O)[C@H](O)[C@@H]1O)OC([*])=O
EC numbers: 2.3.1.265 (phosphatidylinositol dimannoside acyltransferase)

The same reaction in each source database:
- KEGG R11781 (acyl-CoA:2,6-di-O-alpha-D-mannosyl-1-phosphatidyl-1D-myo-inositol acyltransferase): Acyl-CoA + 2,6-Di-O-alpha-D-mannosyl-1-phosphatidyl-1D-myo-inositol <=> CoA + 2-O-(6-O-Acyl-alpha-D-mannosyl)-6-O-alpha-D-mannosyl-1-phosphatidyl-1D-myo-inositol
